Reaction: elemental sulfur + O2 + H2O = sulfite
Not balanced or not checked.
Compounds:
- elemental sulfur (MNXM2820; chebi:33403)
- O2 (MNXM735438; chebi:15379), O2, charge 0, SMILES O=O
- H2O (WATER; mnx:WATER), H2O, charge 0, SMILES [H]O[H]
- sulfite (MNXM726339; chebi:17359), O3S, charge -2, SMILES O=S([O-])[O-]

The same reaction in each source database:
- ModelSEED: H2O + O2 + Elemental-Sulfur = 2 H+ + Sulfite

Names: sulfur dioxygenase; RXN-13161.c; persulfide dioxygenase
EC numbers: 1.13.11.18 (persulfide dioxygenase)
Source identifiers: ModelSEED rxn23430
MetaNetX MNXR176608
